Type: inorganic

Targets:
1. TRPA1 [Trpa1] (activator, activation, selective; pEC50 3.6; mouse; PMID 18322093, 18364033)
2. TRPM2 [TRPM2] (activator, agonist; human; PMID 15302683, 12562896, 11960981, 14512294, 11804595)

Ligand: H2O2